Pleiotropic effects of hyperglycaemia‐induced miR‐126 underexpression and insulin resistance
Extracellular microRNAs and endothelial hyperglycaemic memory: a therapeutic opportunity?. F. Prattichizzo, et al. Diabetes Obes Metab. 2016 Sep;18(9):855-867. PMC5094499, Figure 1

Pleiotropic effects of hyperglycaemia‐induced miR‐126 underexpression and insulin resistance. Hyperglycaemia‐induced underexpression of miR‐126 may have favourable effects on adipose cells and hepatocytes in patients with insulin resistance, because miR‐126 downregulates insulin receptor substrate (IRS)‐1, the key gene signalling insulin activation (a). Reduced miR‐126 levels in such a setting could thus increase cell survival chances; however, hyperglycaemia‐induced miR‐126 underexpression can exert harmful effects on EC, inducing upregulation of SPRED1 and PIK3R2, two of the most effective angiogenic pathway inhibitors (b). In turn, endothelial dysfunction promotes development of diabetic complications.

Candidate Homo sapiens genes, from OCR of the figure and alias matching: IRS1, PDK1, PTEN, RAF1, SPRED1
